Organism: Homo sapiens

Regulation collected from pathway and interaction resources:
- E2F4 (Transcription factor E2F4) regulates transcription of [this gene product] [HTRIdb; PMID 17531812]
- HIF1A (Hypoxia-inducible factor 1-alpha) regulates transcription of [this gene product] [HTRIdb; PMID 19828020]
- Transcription factors without a cited paper, each regulates transcription of [this gene product]: AR [DoRothEA-reviews, DoRothEA confidence A]

Intercellular roles and location: intracellular, transmembrane

Target: EEF1AKMT3
Identifier: Q96AZ1
Protein name: EEF1A lysine methyltransferase 3